One subsystem of OptFlux repository model iNF518, a genome-scale metabolic model of Lactococcus lactis: 2 reactions and 1 gene.

- 2_Oxoglutarate + L_Isoleucine <=> S 3 Methyl 2 oxopentanoate + L_Glutamate in the cytoplasm. isoleucine transaminase (EC 2.6.1.42), encoded by llmg_1181.
- 2_Oxoglutarate + L_Valine <=> 3 Methyl 2 oxobutanoate + L_Glutamate in the cytoplasm. valine transaminase (EC 2.6.1.42, 2.6.1.6), encoded by llmg_1181.

Subsystem: Valine leucine and isoleucine metabolism